The Chalcogen-bonded Tellane Anion Carrier (CBT-AC) Family (TC 2.B.43)

Transporter Classification Database family. Class 2: Electrochemical Potential-driven Transporters; subclass 2.B: Nonribosomally synthesized porters.

The Chalcogen-bonded Tellane Anion Carrier (CBT-AC) Family

Lee et al. 2019 introduced transmembrane anion transport with pnictogen-bonding compounds and compared their characteristics with chalcogen- and halogen-bonding analogues. Tellurium-centered chalcogen bonds are at least as active as antimony-centered pnictogen bonds (TC# 1.D.110), whereas iodine-centered halogen bonds are 3 orders of magnitude less active. Irregular voltage-dependent single-channel currents, high gating charges, and efficient dye leakage support the formation of bulky, membrane-disruptive supramolecular amphiphiles. due to strong binding of anions to tris(perfluorophenyl)stibanes. In contrast, the chalcogen-bonding bis(perfluorophenyl)tellanes do not cause leakage and excel as carriers with nanomolar activity, with P(Cl-/Na+) = 10.4 for anion/cation selectivity and P(Cl-/NO3-) = 4.5 for anion selectivity. The selectivities are lower with pnictogen-bonding carriers because their membrane-disturbing 3D structures also affect weaker binders ( P(Cl-/Na+) = 2.1, P(Cl-/NO3-) = 2.5). Their 2D structure, directionality, hydrophobicity, and support from proximal anion-pi interactions may contribute to the unique power of chalcogen bonds to transport anions across lipid bilayer membranes (Lee et al. 2019).

Synthetic supramolecular transmembrane anionophores are promising anticancer chemotherapeutics, but key to their targeted application is achieving spatiotemporally controlled activity. Docker et al. 2023 reported a series of chalcogen-bonding diaryl tellurium-based transporters in which their anion binding potency and anionophoric activity are controlled through reversible redox cycling between Te oxidation states. This in situ reversible multistate switching allows for switching between ON and OFF anion transport, and is crucially achieved with biomimetic chemical redox couples (Docker et al. 2023).